# small nucleolar RNA SNOR35
KEGG ortholog K28496
Symbol: SNOR35

Functional classification
  KEGG Orthology (KO) > Brite Hierarchies > Protein families: genetic information processing > Ribosome biogenesis
  KEGG Orthology (KO) > Brite Hierarchies > RNA family > Non-coding RNAs
  Ribosome biogenesis > Related small nucleolar RNAs > Box C/D snoRNAs > SnoRNAs act as guides for 2'-O-ribose methylation
  Non-coding RNAs > Small nucleolar RNA

Genes in model organisms
  Arabidopsis thaliana (thale cress): AT1G07702

References
  Wu S et al. Profiling of RNA ribose methylation in Arabidopsis thaliana. Nucleic Acids Res 49:4104-4119 (2021) PMID:33784398
